IL3RA
Organism: Homo sapiens
Identifier: P26951
Protein name: Interleukin-3 receptor subunit alpha

Regulation collected from pathway and interaction resources:
IL3 (Interleukin-3) activates IL3RA [BioGRID, CellCall, CellTalkDB, DIP, DLRP, Fantom5, Guide2Pharma, HINT, HPMR, HPRD, InnateDB, IntAct, Kirouac2010, NetPath, Ramilowski2015, SIGNOR, SPIKE, STRING, SignaLink3, UniProt, Wang, connectomeDB2020, iTALK, scConnect; PMID 8649415, 11700046, 29374162, 7957082, 9278420, 1465408, 23331499]
CSF2 (Granulocyte-macrophage colony-stimulating factor) acts on IL3RA [CellCall, CellTalkDB, Cellinker, Fantom5, HPRD, Ramilowski2015, connectomeDB2020, iTALK; PMID 7957082]
JAK1 (Tyrosine-protein kinase JAK1) acts on IL3RA [HPRD, NetPath, PhosphoPoint, SPIKE; PMID 15988755]
JAK2 (Tyrosine-protein kinase JAK2) acts on IL3RA [HPRD, NetPath, PhosphoPoint, SPIKE, Wang; PMID 15988755]
ZBTB16 (Zinc finger and BTB domain-containing protein 16) activates IL3RA [SPIKE; PMID 19723763]
Signalling regulators without a cited paper, each inhibits IL3RA: CBL, CBLB, CBLC, PTPN6, SOCS1, SOCS2, SOCS3, SOCS4, SOCS5, SOCS7 [Wang]
Signalling regulators without a cited paper, each activates IL3RA: PRKACA, PRKACB, PRKACG [Wang]
STAT3 (Signal transducer and activator of transcription 3) induces transcription of IL3RA [ExTRI, GEREDB, NTNU.Curated; PMID 14698140]
Binding partners, no direction known: CSF2RB [HPRD, NetPath, SPIKE, Wang; PMID 8649415]; FYN [DOMINO, SPIKE; PMID 17474147]; NCK1 [DOMINO, SPIKE; PMID 17474147]; PLCG1 [DOMINO, InnateDB, SPIKE; PMID 17474147]

Intercellular roles and location: cell surface, extracellular, plasma membrane, plasma membrane transmembrane, receptor, transmembrane, transmembrane predicted
NetPath pathways: Interleukin-3 (IL-3)
SignaLink pathways: JAK/STAT